References for The Isothiourea Derivative, KB-R7943 (KB-R7943) Family (TC 8.B.45)
============================================================

Iwamoto, T., S. Kita, A. Uehara, Y. Inoue, Y. Taniguchi, I. Imanaga, and M. Shigekawa. (2001). Structural domains influencing sensitivity to isothiourea derivative inhibitor KB-R7943 in cardiac Nna(+)/Ca2+ exchanger. Mol Pharmacol 59: 524-531.
Namekata, I., R. Odaka, S. Hamaguchi, and H. Tanaka. (2020). KB-R7943 Inhibits the Mitochondrial Ca Uniporter but Not Na-Ca Exchanger in Cardiomyocyte-Derived H9c2 Cells. Biol Pharm Bull 43: 1993-1996.
Sun, H.W., X.P. Chu, R.P. Simon, Z.G. Xiong, and T.D. Leng. (2023). Inhibition of Acid-Sensing Ion Channels by KB-R7943, a Reverse Na/Ca Exchanger Inhibitor. Biomolecules 13:.